Cngb1: innate immunity interactions
Curated in InnateDB. Organism: Mus musculus.

Tal1 interacts with Cngb1 (physical association; Cngb1 dna). chromatin immunoprecipitation assay, hematopoietic progenitor cell, hematopoietic cell line, PMID 19346495